Pathway: acetyl-CoA biosynthesis
Organism: Streptococcus pyogenes serotype M12 (strain MGAS9429)

Class: Metabolic intermediate biosynthesis

Sub-pathway: acetyl-CoA from acetate
Step 1 of 2: Acetate kinase, gene ackA (MGAS9429_Spy0095), UniProt Q1JNW6, EC 2.7.2.1
  acetate + ATP = acetyl phosphate + ADP [RHEA:11352]
  Cofactors: Mg(2+), Mn(2+)
  Location: Cytoplasm
  Evidence for the pathway: by sequence model
